Candidate Homo sapiens genes, from OCR of the figure and alias matching: PLCB2, TRPM5, TRPM4, CALHM1, CALHM3

Caption: The Bitter Taste Receptor Signaling Pathway: when the ligand binds to the TAS2R, a conformational change is induced. This in turn triggers the dissociation of the α-subunit of gustducin from the β- and γ-subunits. This dissociation of subunits signifies two divergent pathways of signal transduction. In the first of these, β- and γ-subunits activate the β2 isoform of phospholipase C (PLCβ2), which cleaves phosphatidylinositol 4,5-bisphosphate (PIP2) into diacyl glycerol (DAG) and inositol 1,4,5-trisphosphate (IP3). IP3 then travels to Endoplasmic Reticulum (ER), where it binds to its receptor (IP3R), leading to the secretion of Ca2+ from the ER into the cytoplasm. This increase in intracellular Ca2+ levels leads to the activation of sodium-selective transmembrane transporters TRPM4 and 5, thereby depolarizing the cellular membrane. Depolarization activates voltage-gated sodium channels (VGNC), thus hastening depolarization. When the action potential (AP) is reached, the calcium homeostasis modulator 1 and 3 (CALHM1/3) channel and pannexin 1 channels are activated, which leads to the transportation of ATP from cytoplasm to the intercellular space. Through P2X ionotropic purinergic receptors 2 and 3 (P2X2/P2X3), ATP is taken into the afferent nerve, thereby propagating the signal further down. The other pathway occurs through the α-subunit of gustducin, but the exact mechanism of signal propagation is unknown. It is postulated that α-gustducin lowers the level of cAMP by activating its hydrolysation though phosphodiesterase (PDE), but the next steps are still unknown. The lowering of cAMP may lead to a decrease in the levels of cNMPs intracellularly, which may regulate protein kinases and in turn regulate the ion activity in the cell. It is also possible that cNMP directly regulates cNMP-gated ion channels, thereby depolarizing the membrane and eliciting the release of the neurotransmitter.
Paper: The Hidden One: What We Know About Bitter Taste Receptor 39. Florijan Jalševac, et al. Front Endocrinol (Lausanne). 2022;13:854718. PMC8957101, F1
Pathway figure: Hidden One: What We Know About Bitter Taste Receptor 39
